ZMPSTE24: innate immunity interactions
Curated in InnateDB. Organism: Homo sapiens.

- ZMPSTE24 interacts with ELAVL1 (physical association; ZMPSTE24 rna). anti bait coimmunoprecipitation, epithelial cell, cervical cancer cell line, PMID 19322201